Target: HBS1L
Organism: Homo sapiens
Identifier: Q9Y450
Protein name: HBS1-like protein

Regulation collected from pathway and interaction resources:
FOXP3 (Forkhead box protein P3) regulates transcription of HBS1L [HTRIdb; PMID 20554955]
Binding partners, no direction known: PELO [HINT, HuRI, IntAct; PMID 27863242, 31515488, 32296183]

Intercellular roles and location: intracellular